Motor behavior enabled by cdkl5 Drer
Organism: Danio rerio
Type: Gene Ontology causal activity model

Activities:
1. activity of cdkl5 [mutant phenotype: PMID 35665761]
   is causally upstream of or within embryonic cranial skeleton morphogenesis [mutant phenotype: PMID 35665761]
2. activity of cdkl5 [mutant phenotype: PMID 35665761]
   is causally upstream of or within bone mineralization [mutant phenotype: PMID 35665761]
3. activity of cdkl5 [mutant phenotype: PMID 35665761]
   is causally upstream of or within motor behavior [mutant phenotype: PMID 35665761]
4. activity of cdkl5 [mutant phenotype: PMID 35665761]
   is causally upstream of or within swimming behavior [mutant phenotype: PMID 35665761]
Other statements:
- cdkl5
- embryonic cranial skeleton morphogenesis
- molecular_function
- motor behavior
- swimming behavior

Gene products: cdkl5